3-nitrotyrosine
Danio rerio, Comparative Toxicogenomics Database, MeSH C002744

Effects on cell and tissue processes:
- [Cisplatin affects reactive nitrogen species metabolic process] which results in increased abundance of 3-nitrotyrosine, in Sense Organs (PMID 33245977)
